MNXR96062: L-threonine/L-asparagine Na-dependent exchange (Asn-L in)

Reaction: L-asparagine (MNXM1107821) [side 1] + L-threonine (MNXM142) [side 2] + Na(+) (MNXM27) [side 1] = L-asparagine (MNXM1107821) [side 2] + L-threonine (MNXM142) [side 1] + Na(+) (MNXM27) [side 2]
Mass and charge balanced. Transport between compartments.

The same reaction in each source database:
- BiGG ASNTHRNaEx (L-threonine/L-asparagine Na-dependent exchange (Asn-L in)): L-Asparagine [cytosol] + Sodium [cytosol] + L-Threonine [extracellular] = L-Threonine [cytosol] + L-Asparagine [extracellular] + Sodium [extracellular]
- VMH ASNTHRNaEx: Sodium [extracellular] + L-asparagine [extracellular] + L-threonine [cytosol] => Sodium [cytosol] + L-asparagine [cytosol] + L-threonine [extracellular]
